# BRG1-SIN3A complex

Organism: Homo sapiens
Source: CORUM
Purification: anti tag coimmunoprecipitation; cosedimentation through density gradient
Reference: PMID 11238380

Components of the Sin3 complex cofractionate with BRG1-associated complex I, but not with BRG1-associated complex II.

Subunits (14):
- SMARCB1 (SWI/SNF related BAF chromatin remodeling complex subunit B1): SWI/SNF-related matrix-associated actin-dependent regulator of chromatin subfamily B member 1
- SMARCD2 (SWI/SNF related BAF chromatin remodeling complex subunit D2): SWI/SNF-related matrix-associated actin-dependent regulator of chromatin subfamily D member 2
- SMARCC1 (SWI/SNF related BAF chromatin remodeling complex subunit C1): SWI/SNF complex subunit SMARCC1
- SIN3A (SIN3 transcription regulator family member A): Paired amphipathic helix protein Sin3a
- ACTL6A (actin like 6A): Actin-like protein 6A
- ARID1A (AT-rich interaction domain 1A): AT-rich interactive domain-containing protein 1A
- SMARCD3 (SWI/SNF related BAF chromatin remodeling complex subunit D3): SWI/SNF-related matrix-associated actin-dependent regulator of chromatin subfamily D member 3
- SMARCC2 (SWI/SNF related BAF chromatin remodeling complex subunit C2): SWI/SNF complex subunit SMARCC2
- SMARCD1 (SWI/SNF related BAF chromatin remodeling complex subunit D1): SWI/SNF-related matrix-associated actin-dependent regulator of chromatin subfamily D member 1
- PRMT5 (protein arginine methyltransferase 5): Protein arginine N-methyltransferase 5
- SMARCE1 (SWI/SNF related BAF chromatin remodeling complex subunit E1): SWI/SNF-related matrix-associated actin-dependent regulator of chromatin subfamily E member 1
- RBBP4 (RB binding protein 4, chromatin remodeling factor): Histone-binding protein RBBP4
- SMARCA4 (SWI/SNF related BAF chromatin remodeling complex subunit ATPase 4): Transcription activator BRG1
- HDAC2 (histone deacetylase 2): Histone deacetylase 2

Functions: DNA binding; nucleus; DNA topological change; negative regulation of DNA-templated transcription; chromosome organization
